Multicomponent signaling complex, anti-CD40 stimulated (Birc2, Birc3, Cd40, Ikbkg, Map2k4, Map2k7, Map3k1, Traf2, Ube2n)
Organism: Mus musculus
Source: CORUM 5.0

Subunits:
- Birc2
- Birc3
- Cd40
- Ikbkg
- Map2k4
- Map2k7
- Map3k1
- Traf2
- Ube2n